MNXR202392: methyltetrahydroprotoberberine 14-monooxygenase

Reaction: reduced [NADPH--hemoprotein reductase] (MNXM1090405) + (S)-cis-N-methyltetrahydropalmatine (MNXM1378843) + O2 (MNXM735438) = oxidized [NADPH--hemoprotein reductase] (MNXM1090406) + muramine (MNXM1378846) + H2O (WATER)
Not balanced or not checked.
Compounds:
- reduced [NADPH--hemoprotein reductase] (MNXM1090405; rheaG:11964)
- (S)-cis-N-methyltetrahydropalmatine (MNXM1378843; chebi:194514), C22H28NO4, charge 1, SMILES COC1=CC2=C(C=C1OC)[C@@H]1CC3=CC=C(OC)C(OC)=C3C[N@+]1(C)CC2
- O2 (MNXM735438; chebi:15379), O2, charge 0, SMILES O=O
- oxidized [NADPH--hemoprotein reductase] (MNXM1090406; rheaG:11965)
- muramine (MNXM1378846; chebi:194523), C22H27NO5, charge 0, SMILES COC1=CC2=C(C=C1OC)C(=O)CC1=CC=C(OC)C(OC)=C1CN(C)CC2
- H2O (WATER; mnx:WATER), H2O, charge 0, SMILES [H]O[H]
EC numbers: 1.14.14.97 (methyltetrahydroprotoberberine 14-monooxygenase)

The same reaction in each source database:
- Rhea 76043: (S)-cis-N-methyltetrahydropalmatine + reduced [NADPH--hemoprotein reductase] + O2 = muramine + oxidized [NADPH--hemoprotein reductase] + H2O + 2 H(+)
